MNXR121726: long-chain fatty alcohol oxidase

Reaction: a long-chain fatty aldehyde (MNXM726973) + H2O2 (MNXM732620) = a long-chain fatty alcohol (MNXM731259) + O2 (MNXM735438)
Not balanced or not checked.
Compounds:
- a long-chain fatty aldehyde (MNXM726973; metacycM:Long-Chain-Aldehydes), C13H25O*, charge 0, SMILES [*]CCCCCCCCCCCCC=O
- H2O2 (MNXM732620; chebi:16240), H2O2, charge 0, SMILES [H]OO[H]
- a long-chain fatty alcohol (MNXM731259; metacycM:Long-chain-alcohols), C13H27O*, charge 0, SMILES [*]CCCCCCCCCCCCCO
- O2 (MNXM735438; chebi:15379), O2, charge 0, SMILES O=O
EC numbers: 1.1.3.20 (long-chain-alcohol oxidase)

The same reaction in each source database:
- MetaCyc RXN-4444: a long-chain fatty alcohol + dioxygen => a long-chain fatty aldehyde + hydrogen peroxide
- ModelSEED rxn20052 (long-chain fatty alcohol oxidase; LONG-CHAIN-ALCOHOL-OXIDASE-RXN.c; fatty alcohol oxidase; fatty alcohol:oxygen oxidoreductase; long-chain fatty acid oxidase; long-chain-alcohol oxidase; long-chain-alcohol:oxygen oxidoreductase): O2 + Long-chain-alcohols = H2O2 + Long-Chain-Aldehydes
